Hypothetical model illustrating the idea that diabetes mellitus induces Alzheimer’s disease (AD) pathology and cognitive dysfunction
Diabetes Mellitus Induces Alzheimer’s Disease Pathology: Histopathological Evidence from Animal Models. Nobuyuki Kimura. Int J Mol Sci. 2016 Apr;17(4):503. PMC4848959, Figure 1

Hypothetical model illustrating the idea that diabetes mellitus induces Alzheimer’s disease (AD) pathology and cognitive dysfunction. Both type I and type II diabetes mellitus (DM) eventually cause aberrant insulin signaling. Histopathological evidence in animal model studies suggest that DM aggravates both β-amyloid protein (Aβ) and tau pathology via aberrant insulin signaling, leading to neurodegeneration. Several studies show that aberrant insulin signaling also causes cognitive dysfunction by itself. That may be why DM patients exhibit greater susceptibility toward developing AD. Modification of the insulin signaling pathway may be a promising therapeutic target for preventing cognitive dysfunction in DM and AD patients. Red arrow, increase or upregulation; blue arrow, decrease or downregulation.
